4-prenylphlormethylbutanophenone (cpd35265) in ModelSEED biochemistry

formula C16H22O4, charge 0, mass 277.339; SMILES CCC(C)C(=O)c1c(O)cc(O)c(CC=C(C)C)c1O; InChIKey KYHKDOKSARWIDI-UHFFFAOYSA-N

Synonyms: 2-(2-methylbutyryl)-4-prenylphloroglucinol; 2-methyl-1-[2,4,6-trihydroxy-3-(3-methylbut-2-en-1-yl)phenyl]butan-1-one; 4-prenylphlormethylbutyrophenone

MetaCyc CPD-19785; ChEBI 134340

Formed in:
- DMAPP + Multifidol => PPi + 4-prenylphlormethylbutanophenone (rxn41210, EC 2.5.1.136)
Consumed in:
- DMAPP + 4-prenylphlormethylbutanophenone => PPi + 4,6--diprenylphlormethylbutanophenone (rxn48307)